MNXR155729: Delta-9 desaturase

Reaction: Hexadecenoyl-[acyl-carrier protein] + NADP(+) + 2 H2O = palmitoyl-[acyl-carrier protein] + O2 + NADPH
Not balanced or not checked.
Compounds:
- Hexadecenoyl-[acyl-carrier protein] (MNXM1093141; biggM:hdeceACP)
- NADP(+) (MNXM5; chebi:58349), C21H25N7O17P3, charge -3, SMILES NC(=O)C1=CC=C[N+]([C@@H]2O[C@H](COP(=O)([O-])OP(=O)([O-])OC[C@H]3O[C@@H](N4C=NC5=C4N=CN=C5N)[C@H](OP(=O)([O-])[O-])[C@@H]3O)[C@@H](O)[C@H]2O)=C1
- H2O (WATER; mnx:WATER), H2O, charge 0, SMILES [H]O[H]
- palmitoyl-[acyl-carrier protein] (MNXM728536; chebi:5697), C16H31OS*, charge 0, SMILES [*]SC(=O)CCCCCCCCCCCCCCC
- O2 (MNXM735438; chebi:15379), O2, charge 0, SMILES O=O
- NADPH (MNXM738702; chebi:57783), C21H26N7O17P3, charge -4, SMILES NC(=O)C1=CN([C@@H]2O[C@H](COP(=O)([O-])OP(=O)([O-])OC[C@H]3O[C@@H](N4C=NC5=C4N=CN=C5N)[C@H](OP(=O)([O-])[O-])[C@@H]3O)[C@@H](O)[C@H]2O)C=CC1

The same reaction in each source database:
- BiGG DES2_C16 (Delta-9 desaturase): 2 H2O H2O + Nicotinamide adenine dinucleotide phosphate + Hexadecenoyl-[acyl-carrier protein] = H+ + Nicotinamide adenine dinucleotide phosphate - reduced + O2 O2 + Palmitoyl-ACP (n-C16:0ACP)
